PRPP biosynthesis

Organism: Escherichia coli K-12 MG1655
Source: EcoCyc 27.1

Reaction steps:
1. D-ribose 5-phosphate + ATP => H+ + 5-phospho-α-D-ribose 1-diphosphate + AMP (EC 2.7.6.1; PRPPSYN-RXN)
   enzyme: ribose-phosphate diphosphokinase, encoded by prs (b1207); activated by Mg2+, phosphate, Mn2+; inhibited by AMP (uncompetitive), MgADP (allosteric), Ca2+ (competitive), ADP (allosteric), ADP, D-ribose; Km D-ribose 5-phosphate 190 µM, ATP 94 µM, D-ribose 5-phosphate 138 µM; evidence: experimental, PMID 2542328, 6290219, 3003529, 3009477, 7657655, 8679571, 9125530, 10954724

Genes (1): prs

Identifier: PWY0-662
Synonyms: 5-phosphoribosyl 1-pyrophosphate biosynthesis
Pathway class: Sugar Phosphate Biosynthesis
Part of: superpathway of histidine, purine, and pyrimidine biosynthesis
Linked pathways: D-ribose 5-phosphate -> pentose phosphate pathway (non-oxidative branch) I -> ribose phosphorylation
Evidence: experimental
References: PMID 6290219, 3009477

Summary:
5-phospho-α-D-ribose 1-diphosphate (PRPP) is a pivotal metabolite; a total of 10 enzymes in a variety of biosynthesis and salvage pathways utilize PRPP as substrate. PRPP is synthesized from ribose 5-phosphate and ATP by ribose-phosphate diphosphokinase.
